EC 1.14.11.25: mugineic-acid 3-dioxygenase (BRENDA)
Reaction: 2'-deoxymugineic acid + 2-oxoglutarate + O2 = 3-epihydroxy-2'-deoxymugineic acid + succinate + CO2
Class: Oxidoreductases > Acting on paired donors, with incorporation or reduction of molecular oxygen > With 2-oxoglutarate as one donor, and incorporation of one atom of oxygen into each donor
Synonyms: IDS2
KEGG pathways: Biosynthesis of secondary metabolites
MetaCyc pathways: hydroxylated mugineic acid phytosiderophore biosynthesis

Protein:
- Hordeum vulgare [Okumura 1994]
- L. cv. Ehimehadaka; Hordeum vulgare [Nakanishi 2000]

Substrates and products:
- 2'-deoxymugineic acid + 2-oxoglutarate + O2 -> 2-epihydroxy-2'-deoxymugineic acid + succinate + CO2; Hordeum vulgare [Nakanishi 2000]
- mugineic acid + 2-oxoglutarate + O2 -> 3-epihydroxymugineic acid + succinate + CO2; Hordeum vulgare [Nakanishi 2000]

Source tissue:
- root Ids2 gene is expressed under iron deficiency conditions; Hordeum vulgare [Okumura 1994]

Names used:
- IDS2; Hordeum vulgare [Nakanishi 2000]

References:
[Okumura 1994] Okumura, N.; Nishizawa, N.K.; Umehara, Y.; Ohata, T.; Nakanishi, H.; Yamaguchi, T.; Chino, M.; Mori, S. A dioxygenase gene (Ids2) expressed under iron deficiency conditions in the roots of Hordeum vulgare (1994), Plant Mol. Biol., 25, 705-719.
[Nakanishi 2000] Nakanishi, H.; Yamaguchi, H.; Sasakuma, T.; Nishizawa, N.K.; Mori, S. Two dioxygenase genes, Ids3 and Ids2, from Hordeum vulgare are involved in the biosynthesis of mugineic acid family phytosiderophores (2000), Plant Mol. Biol., 44, 199-207.